Organism: Homo sapiens
Source: UniProt family, subfamily

Members (5):
- CNTFR, CRLF1, EBI3, IL11RA, IL6R

Category: Type 3